Organism: Arabidopsis thaliana
Source: AraCyc PMN 17

Reactions in order:
1. a 5,10-methenyltetrahydrofolate + H2O <=> a 10-formyltetrahydrofolate + H+ (EC 3.5.4.9)
   enzyme: methenyltetrahydrofolate cyclohydrolase, encoded by AT3G12290, AT4G00620, AT4G00600, AT2G38660
2. a 10-formyltetrahydrofolate + N1-(5-phospho-β-D-ribosyl)glycinamide <=> a tetrahydrofolate + N2-formyl-N1-(5-phospho-β-D-ribosyl)glycinamide + H+ (EC 2.1.2.2)
   enzyme: phosphoribosylglycinamide formyltransferase, encoded by AT1G31220; evidence: PMID 7920700. Note: The cDNA encoding the glycinamide ribonucleotide transformylase (GAR transformylase) that catalyzes the conversion of phosphoribosyl glycineamide to phosphoribosyl N-formylglycineamide has been isolated from Arabidopsis thaliana. The molecular function of the enzyme was confirmed by recombinant expression in E. coli and functional complementation of a GAR transformylase mutant E. coli strain. The GAR transformylase has been confirmed to be N10-formyltetrahydrofolate-dependent, which appears to be the plant specific enzyme in contrast to the additional enzyme that can employ formate being found exclusively in bacteria [PMID 7920700].

Genes (5): AT3G12290, EMB3127, AT4G00600, AT2G38660, AT1G31220

Pathway name: tetrahydrofolate salvage from 5,10-methenyltetrahydrofolate

Identifier: PWY-6613
Pathway class: Folate Biosynthesis
Linked pathways: 5,6,7,8-tetrahydrofolate -> folate polyglutamylation
References: PMID 11001804, 11960743, 12644692, 3067148, 1916088, 405403, 11744531

Summary:
Supporting evidence for this pathway in Arabidopsis thaliana col: This pathway is on the list of Accept-If-Predicted Pathways (AIPP) generated for the COMET project, which includes pathways that are present widely throughout the plant kingdom. The AIPP list contains pathways that are automatically accepted if they are predicted for any plant species database. However, AIPP pathways are not automatically imported into databases if they are not predicted by the Pathologic program. Summary from MetaCyc: General Background Tetrahydrofolate (vitamin B9) and its derivatives, commonly termed folates, are essential cofactors that facilitate the transfer of one-carbon units from donor molecules into important biosynthetic pathways leading to methionine, purine, and pyrimidine biosynthesis. Folates also mediate the interconversion of serine and glycine, play a role in histidine catabolism [PMID 11001804], and in plants are also involved in photorespiration, amino acid metabolism and chloroplastic protein biosynthesis [PMID 11960743] [PMID 12644692]. Folates are abundant in green leaves, and folic acid was initially isolated from a large amount (four tons) of spinach leaves. The name folate is derived from the Latin folium (leaf) [PMID 3067148]. Folates are modified by the addition of glutamate moieties conjugated one to another via a series of γ-glutamyl links to form an oligo-γ-glutamyl tail. The polyglutamylated forms are usually preferred by the enzymes that use folates since the turnover rate of those compounds is markedly increased [PMID 9190084]. In addition, in eukaryotic cells the glutamylated forms of folate facilitate the retention of the vitamin within the cell and its subcellular compartments [PMID 1916088]. 5,6,7,8-tetrahydrofolate (H4PteGlu1) is merely the parent structure of this large family of coenzymes. Members of the family differ in the oxidation state of the pteridine ring, the character of the one-carbon substituent at the N5 and N10 positions (see folate transformations I), and the number of conjugated glutamate residues (see folate polyglutamylation). About This Pathway While plants and many microorganisms can synthesize folate coenzymes by the de novo synthesis pathway (see superpathway of tetrahydrofolate biosynthesis), many of them are also capable of salvaging folate from different varieties, such as the 5,10-methenyl form, or the 5- or 10-formyl forms. This pathway describes the conversion of pre-existing 5,10-methylene-tetrahydrofolate and N10-formyl-tetrahydrofolate to tetrahydrofolate. As vertebrates are not able to synthesize folate in vivo, they are absolutely dependent on nutritional sources, making folate a vitamin. Food folates exist mainly as the polyglutamylated forms N5-methyl-tetrahydrofolate and N10-formyl-tetrahydrofolate (formyl-H4PteGlun) [PMID 405403]. The polyglutamyl folates are first hydrolyzed to monoglutamate forms by γ-glutamyl hydrolase, and subsequently metabolized into 5-methyltetrahydropteroyl mono-L-glutamate. More about that process is found at the pathway glutamate removal from folates. Insufficient supply of the vitamin in vertebrates leads to anemia in adults, and has been shown to cause neural tube malformation in human embryos [PMID 11744531]. In addition, folate defficiency has been linked to a number of other birth defects, several types of cancer, dementia, affective disorders, Down's syndrom, and serious conditions affecting pregnancy outcome (for a review, see [PMID 11001804]).
